C8x-C8y:*-O1a:C8x+C8y-C8x+C8y; C8y-C8y:O2x+*-*+O1a:C8x+C8y-C8y+C8y; O2x-O1a:C8y-*:C8y-C8y
KEGG reaction class RC01379 (atom-type changes at the reaction centre, the different atoms and the matched atoms)

[Substrate-product pairs]
* Dibenzo-p-dioxin / 2,2',3-Trihydroxydiphenylether
* 2,2',3-Trihydroxybiphenyl / Dibenzofuran

[Reactions]
* Dibenzo-p-dioxin + Oxygen + NADH + H+ <=> 2,2',3-Trihydroxydiphenylether + NAD+ (R05439)
* Dibenzofuran + Oxygen + NADH + H+ <=> 2,2',3-Trihydroxybiphenyl + NAD+ (R05434)

[Pathways]
* Dioxin degradation (rn00621)
* Metabolic pathways (rn01100)
* Microbial metabolism in diverse environments (rn01120)
* Degradation of aromatic compounds (rn01220)

[Orthologs]
* dibenzofuran dioxygenase subunit alpha [EC:1.14.12.-] (K14599)
* dibenzofuran dioxygenase subunit beta [EC:1.14.12.-] (K14600)
* dibenzofuran dioxygenase subunit alpha [EC:1.14.12.-] (K22715)
* dibenzofuran dioxygenase subunit beta [EC:1.14.12.-] (K22716)
